FAM107B
Organism: Homo sapiens
Identifier: Q9H098
Protein name: Protein FAM107B

Regulation collected from pathway and interaction resources:
1. AR (Androgen receptor) regulates transcription of FAM107B [HOCOMOCO, HTRIdb, PAZAR, DoRothEA confidence C; PMID 20610535]
2. FOXP3 (Forkhead box protein P3) regulates transcription of FAM107B [HTRIdb; PMID 20554955]
3. STAT6 (Signal transducer and activator of transcription 6) regulates transcription of FAM107B [PAZAR; PMID 21828071]

Intercellular roles and location: intracellular